let-7 inhibition of ES cell reprogramming
Organism: Homo sapiens. WikiPathways WP3299.
Classified as: regulatory pathway

Four transcription factors (OCT4, KLF4, SOX2, and c-MYC) reprogram adult cells into stem cells. MicroRNA let-7 is a barrier to reprogramming that inhibits LIN-41, a strong reprogramming factor that is expressed in pluripotent embryonic stem cells. LIN-41 inhibits the transcription factor EGR1, which promotes cell differentiation and is another barrier to reprogramming. (Description from Worringer et al)

How the pathway is wired (the order is not curated; it follows the arrows of the diagram):
1. let-7 miRNAs (MIRLET7A1, MIRLET7A2, MIRLET7A3, MIRLET7C, MIRLET7D, MIRLET7E, MIRLET7F1, MIRLET7F2, MIRLET7G, MIRLET7I) inhibits LIN-41 (TRIM71) (dashed line)
2. LIN-41 (TRIM71) leads to Pluripotency
3. LIN-41 (TRIM71) inhibits EGR1
4. EGR1 leads to Differentiation
5. (c-MYC, SOX2, KLF4, OCT4 (POU5F1)) leads to LIN-41 (TRIM71)

Members (16): MYC, TRIM71, EGR1, MIRLET7A1, SOX2, KLF4, POU5F1, MIRLET7A2, MIRLET7A3, MIRLET7C, MIRLET7D, MIRLET7E, MIRLET7F1, MIRLET7F2, MIRLET7G, MIRLET7I

References:
- Worringer KA et al. (2014) The let-7/LIN-41 pathway regulates reprogramming to human induced pluripotent stem cells by controlling expression of prodifferentiation genes. Cell Stem Cell. PMID 24239284